Possible Homo sapiens genes, matched automatically to the figure's text: PLAC8, DYM, CXCL17, DST, NDUFAB1, CPAT1, MDH1, HSD17B12, HADH, PICK1

Caption: Heterologous Expression of Barley DMH Suggests Its Biochemical Activity and Leads to a Revised β-Diketone Biosynthesis Pathway.(A) Lipid analysis of DMH-expressing bacteria revealed two compounds not present in the control (C15 2-ketone and C15 2-alkanol). In addition, C14 3-hydroxy acid increased in Hv-DMH-expressing cells. C15 2-ketone is a key intermediate most probably derived from decarboxylation (spontaneous upon heating) of C16 3-ketoacid, the DMH reaction product. Values indicate the mean ± sd of n = 5 biological replicates. *P < 0.05 and ***P < 0.005. Relative peak area = compound peak area/internal standard peak area.(B) Revised β-diketone biosynthesis pathway based on the evidence presented in the current study. Sequential arrows stand for possible sequential enzymatic reactions. Dashed arrows represent reactions that explain the E. coli findings; however, it is not clear whether or not they also occur in planta. DMP, DMH, and DMC are shown in blue. WES and CYP96B30, which were found to be located within the cluster region in the wild emmer wheat Zavitan reference genome, are shown in yellow. Enzymes from the system are shown in gray. Methylketones, 2-alkanols, and 2-alkanol esters that require DMH are shown in light green. β-Diketones and hydroxy-β-diketones that require DMH, DMP, and DMC (DMC only for hydroxy-β-diketones) are shown in light pink. Alkylresorcinol predicted biosynthesis pathway is shown in light purple, based on . Spont., spontaneous; a, n, m, x, and y are placeholders to designate chain length variation.
Paper: A Metabolic Gene Cluster in the Wheat W1 and the Barley Cer-cqu Loci Determines β-Diketone Biosynthesis and Glaucousness. Shelly Hen-Avivi, et al. Plant Cell. 2016 Jun;28(6):1440-1460. PMC4944414, F6
Pathway figure: A Metabolic Gene Cluster in the Wheat W1 and the Barley Cer-cqu Loci Determines Beta-Diketone Biosynthesis and Glaucousness
